Pathway figure: PI3K pathway in the context of BCR signaling along with various targets
Paper: Copanlisib in the Treatment of Relapsed Follicular Lymphoma: Utility and Experience from the Clinic. Ayushi F Chauhan, et al. Cancer Manag Res. 2021;13:677-692. PMC7846853, F1
Text mining of the figure suggests these Homo sapiens genes: BCR, CD19, CD79A, CD79B, SYK, MYD88, LYN, STAT3, NFATC1, BTK, PTEN

Caption: The PI3K pathway in the context of BCR signaling along with various targets. The BCR pathway is activated through antigen binding followed by recruitment and stimulation of LYN/SYK, resulting in phosphorylation of tyrosine residues on adapter proteins on the BCR as well as CD19. This enables the docking of PI3K regulator subunit to the BCR and CD19 and activation of the PI3K pathway. Activated PI3K phosphorylates PIP2 into PIP3 which stimulates PH domain signaling molecules including Akt. LYN/SYK also activate the BTK pathway which instigates PLCγ2 activation. The result of these processes is intranuclear transcriptional activation promoting cell survival. PTEN is a prominent negative regulator of this pathway. Also shown is the role of follicular T-helper cells and the PD-1/PDL-1 pathway. Created with BioRender.com.
